Prss37 (MGI:MGI:1914940)
Organism: Mus musculus
Type: Gene Ontology causal activity model

Annotated activities:
- Prss37 acts causally upstream of or within protein maturation (occurs in sperm; input Adam3) [PMID 23553430]
- Prss37 acts causally upstream of or within binding of sperm to zona pellucida [PMID 23553430]
- Prss37 acts causally upstream of or within cell migration (occurs in oviduct; results in movement of sperm) [PMID 23553430]